E3 ubiquitin ligase: Trim13 (tripartite motif-containing 13)
Species: Mus musculus
Database: UbiBrowser, known E3 ligase substrates
Description: E3 family: RING

Substrates (1):
- Ddit3 (DNA-damage inducible transcript 3): These data suggested that TRIM13 targeted CHOP for ubiquitination; PMID 31901873
